MNXR173901: D-arabinose 1-dehydrogenase [NAD(P)]

Reaction: aldehydo-D-arabinose + NAD(P) = NAD(P)H + D-arabinono-1,4-lactone
Not balanced or not checked.
EC numbers: 1.1.1.117 (D-arabinose 1-dehydrogenase [NAD(P)(+)])

The same reaction in each source database:
- ModelSEED rxn16854 (D-arabinose 1-dehydrogenase [NAD(P)]; 1.1.1.117-RXN.c; D-arabinose 1-dehydrogenase [NAD(P)+]; D-arabinose:NAD(P)+ 1-oxidoreductase): D-ARABINOSE + NAD-P-OR-NOP = H+ + D-Arabinono-1,4-lactone + NADH-P-OR-NOP
